One subsystem of OptFlux repository model iCA1273, a genome-scale metabolic model of an organism that the file does not name: 10 reactions and 9 genes.

reaction | equation | compartment | EC | gene rule | PMID
phosphoribosylpyrophosphate synthetase | ATP + alpha D Ribose 5 phosphate <-> AMP + H+ + 5 Phospho alpha D ribose 1 diphosphate | cytosol | 2.7.6.1 | ECW_m1293 | -
ATP phosphoribosyltransferase | ATP + 5 Phospho alpha D ribose 1 diphosphate -> Diphosphate + 1 5 Phosphoribosyl ATP | cytosol | 2.4.2.17 | ECW_m2179 | -
phosphoribosyl ATP pyrophosphatase | H2O + 1 5 Phosphoribosyl ATP -> H+ + Diphosphate + 1 5 Phosphoribosyl AMP | cytosol | 3.6.1.31 | ECW_m2186 | -
phosphoribosyl AMP cyclohydrolase | H2O + 1 5 Phosphoribosyl AMP -> 1 5 Phosphoribosyl 5 [ 5 phosphoribosylamino methylideneamino]imidazole 4 carboxamide | cytosol | 3.5.4.19 | ECW_m2186 | -
1 5 phosphoribosyl 5 5 phosphoribosylamino methylideneamino imidazole 4 carboxamide isomerase | 1 5 Phosphoribosyl 5 [ 5 phosphoribosylamino methylideneamino]imidazole 4 carboxamide <-> 5 [ 5 phospho 1 deoxyribulos 1 ylamino methylideneamino] 1 5 phosphoribosyl imidazole 4 carboxamide | cytosol | 5.3.1.16 | ECW_m2184 | -
Imidazole glycerol 3 phosphate synthase | L Glutamine + 5 [ 5 phospho 1 deoxyribulos 1 ylamino methylideneamino] 1 5 phosphoribosyl imidazole 4 carboxamide -> 5 Amino 1 5 Phospho D ribosyl imidazole 4 carboxamide + D erythro 1 Imidazol 4 yl glycerol 3 phosphate + L Glutamate + H+ | cytosol | 2.4.2.-, 4.1.3.-, 4.3.2. | ECW_m2183 and ECW_m2185 | -
imidazoleglycerol phosphate dehydratase | D erythro 1 Imidazol 4 yl glycerol 3 phosphate -> H2O + 3 Imidazol 4 yl 2 oxopropyl phosphate | cytosol | 4.2.1.19 | ECW_m2182 | -
histidinol phosphate transaminase | L Glutamate + 3 Imidazol 4 yl 2 oxopropyl phosphate -> 2 Oxoglutarate + L Histidinol phosphate | cytosol | 2.6.1.9 | ECW_m2181 | -
histidinol phosphatase | H2O + L Histidinol phosphate -> L Histidinol + Phosphate | cytosol | 3.1.3.15 | ECW_m2182 | -
histidinol dehydrogenase | H2O + L Histidinol + 2 NAD+ -> 3 H+ + L Histidine + 2 Nicotinamide adenine dinucleotide reduced | cytosol | 1.1.1.23 | ECW_m2180 | -

Subsystem: Histidine Metabolism